Complex: Kir4.1-dystrobrevin complex, retinal Mueller cells
Organism: Rattus norvegicus
Source: CORUM 5.0

Subunits:
Dtnb
Kcnj10